A drug

Properties
  Formula: (C17H29N4O7. Ca)2. Ca
  Exact mass: 922.2950
  Mol weight: 923.10

Efficacy
  Pharmaceutic aid

This drug is Calteridol calcium (USAN).
KEGG drug D03320

Cross-references
  CAS: 121915-83-1
  PubChem: 17397470
  LigandBox: D03320
